MNXR199994: reaction in the MetaNetX namespace

Reaction: [(1'E)-3'-hydroxy-3',7'-dimethylocta-1',6'-dien-1'-yl]-quinolinone B (MNXM1378076) = (4E)-2-methyl-6-methylidenenona-2,4-dienyl-quinolinone B (MNXM1559867) + H2O (WATER)
Mass and charge balanced.

The same reaction in each source database:
- MetaCyc RXN-23357: (4E)-2-methyl-6-methylidenenona-2,4-dienyl-quinolinone B + H2O => (2E)-4,8-dimethyl-4-hydroxynona-2,7-dienyl-quinolinone B
